MNXR207161: reaction in the MetaNetX namespace

Reaction: 3-Oxostearoyl-ACP + NADPH = 3-Hydroxystearoyl-ACP + NADP(+)
Not balanced or not checked.
Compounds:
- 3-Oxostearoyl-ACP (MNXM1563690; vmhM:HC02097), C18H33O2S*, charge 0, SMILES [*]SC(=O)CC(=O)CCCCCCCCCCCCCCC
- NADPH (MNXM738702; chebi:57783), C21H26N7O17P3, charge -4, SMILES NC(=O)C1=CN([C@@H]2O[C@H](COP(=O)([O-])OP(=O)([O-])OC[C@H]3O[C@@H](N4C=NC5=C4N=CN=C5N)[C@H](OP(=O)([O-])[O-])[C@@H]3O)[C@@H](O)[C@H]2O)C=CC1
- 3-Hydroxystearoyl-ACP (MNXM1563691; vmhM:HC02098), C18H35O2S*, charge 0, SMILES [*]SC(=O)C[C@H](O)CCCCCCCCCCCCCCC
- NADP(+) (MNXM5; chebi:58349), C21H25N7O17P3, charge -3, SMILES NC(=O)C1=CC=C[N+]([C@@H]2O[C@H](COP(=O)([O-])OP(=O)([O-])OC[C@H]3O[C@@H](N4C=NC5=C4N=CN=C5N)[C@H](OP(=O)([O-])[O-])[C@@H]3O)[C@@H](O)[C@H]2O)=C1

The same reaction in each source database:
- VMH r1314: h + Nicotinamide adenine dinucleotide phosphate - reduced + 3-Oxostearoyl-ACP => Nicotinamide adenine dinucleotide phosphate + 3-Hydroxystearoyl-ACP
